# Transferred to 1.14.14.137
EC 1.14.13.93
Class: Oxidoreductases > Acting on paired donors, with incorporation or reduction of molecular oxygen > With NADH or NADPH as one donor, and incorporation of one atom of oxygen into the other donor

Comment:
- Transferred entry: (+)-abscisic acid 8-hydroxylase. Now EC 1.14.14.137, (+)-abscisic acid 8-hydroxylase

History:
- EC 1.14.13.93 created 2005, deleted 2018
